Pathway figure: Nuclear export of hepatitis B virus mRNAs
Paper: Prospects for inhibiting the post-transcriptional regulation of gene expression in hepatitis B virus. Augustine Chen, et al. World J Gastroenterol. 2014 Jul 7;20(25):7993-8004. PMC4081668, F2
Text mining of the figure suggests these Homo sapiens genes: NES, MYD88, GAPDH

Caption: Nuclear export of hepatitis B virus mRNAs. (i) Nuclear export for aberrant spliced hepatitis B virus (HBV) transcripts. In this pathway, HBV post-transcriptional regulatory element (PRE) enhances over-splicing of the pgRNA and perhaps also the S transcripts. The spliced RNAs are then possibly exported out via a TAP pathway. These spliced HBV transcripts are translated into apparently non-functional proteins such as HBSP; (ii) Nuclear export of major HBV unspliced and intronless transcripts e.g. the preS/S and X transcripts. For this pathway, HBV PRE plays roles in inhibiting splicing as well as mediating the nuclear export of the unspliced transcripts. The exact mechanism of this nuclear export pathway is unknown, but may involve binding of cellular proteins (PTB, GAPDH, hLa) near to conserved secondary structures of HBV PRE; and (iii) TAP dependent NES pathway of the pgRNA transcript. The core protein binds the pgRNA facilitating its export though the TAP/NFX1 pathway. SRE-1: Splicing regulatory element-1; NES: Nuclear export signals.
